Regulator: DLL1
Type: protein
Organism: Homo sapiens
Identifier: O00548
Protein name: Delta-like protein 1

Targets:
- DLL1 up-regulates NOTCH (protein family) by binding. PMID 23729744, PMID 12361602
- DLL1 up-regulates the activity of NOTCH (protein family) by binding. PMID 16140393
- DLL1 up-regulates the activity of NOTCH1 by binding. PMID 16140393
- DLL1 up-regulates NOTCH2 by binding. PMID 23111325
- DLL1 up-regulates NOTCH3 by binding. PMID 11006133
- DLL1 up-regulates the activity of PP2B (protein family) by binding. PMID 16140393